A human disease entry

[Genes]
* ELOVL4 (ELOVL fatty acid elongase 4)

[Pathways]
* Cornified envelope formation (hsa04382)

[Networks]
* Cornified envelope formation (nt06545)

The disease described above: Ichthyosis, spastic quadriplegia, and impaired intellectual development
KEGG disease H02935
Category: Congenital malformation

Ichthyosis, spastic quadriplegia, and impaired intellectual development (ISQMR) is an autosomal recessive neuro-ichthyotic disease characterized by congenital ichthyosis, seizures, mental retardation, and spasticity. It has been reported that mutations in ELOVL4 cause this disease. ELOVL4 is essential for the synthesis of epidermal very long chain fatty acids (VLCFAs), and is required for generating omega-O-acylceramides, a key ceramide molecular species that is essential for permeability barrier function. In addition, VLCFAs are essential components of the sphingolipids that make up 30% of the myelin sheath of the brain.

[Classification]
* Human diseases in ICD-11 classification > 20 Developmental anomalies > Multiple developmental anomalies or syndromes > LD27  Syndromes with skin or mucosal anomalies as a major feature
* Pathway-based classification of diseases > Cellular processes > nt06545  Cornified envelope formation

[Cross-references]
* ICD-11: LD27.2
* OMIM: 614457

[References]
* Aldahmesh MA et al. Recessive mutations in ELOVL4 cause ichthyosis, intellectual disability, and spastic quadriplegia. Am J Hum Genet 89:745-50 (2011) doi:10.1016/j.ajhg.2011.10.011
* Vasireddy V et al. Loss of functional ELOVL4 depletes very long-chain fatty acids (> or =C28) and the unique omega-O-acylceramides in skin leading to neonatal death. Hum Mol Genet 16:471-82 (2007) doi:10.1093/hmg/ddl480
